Organism: Oryza sativa
Source: GreenCells
Tissue: tissue not stated

Published markers (1):
- LOC_Os03g56950: -; PCMDB

Cell type: Leaf lamina, tissue not stated
